SYNGR3 (synaptogyrin 3)
Signalling relations curated in SPIKE. Organism: Homo sapiens.

Upstream: MYC activates (+) SYNGR3 by transcription regulation. MYC putative target genes [Zeller 2006, PMID 17093053]